Relations of Homo sapiens MIR548B in Comparative Toxicogenomics Database, through Pathway Commons

MIR548B is affected by 17beta-estradiol [PMID 22113133]; Arsenic [PMID 25304211]; decabromodiphenyl ether [PMID 34166751]; progesterone [PMID 22950660].